MNXR173585: R08775

Reaction: H(+) (MNXM1) + O2 (MNXM735438) + 2-Polyprenyl-3-methyl-6-methoxy-1,4-benzoquinone (MNXM736934) + NADPH (MNXM738702) = NADP(+) (MNXM5) + 2-Polyprenyl-3-methyl-5-hydroxy-6-methoxy-1,4-benzoquinone (MNXM736932) + H2O (WATER)
Mass and charge balanced.
EC numbers: 1.14.13.-

The same reaction in each source database:
- ModelSEED rxn15784 (R08775): NADPH + O2 + 2-Polyprenyl-3-methyl-6-methoxy-1,4-benzoquinone = H2O + NADP + 2-Polyprenyl-3-methyl-5-hydroxy-6-methoxy-1,4-benzoquinone
